Characterised fungal biosynthetic genes: arthripenoids (FunBGCs)

Organism: Arthrinium sp

Genes, in cluster order
- atnL (AYO60885.1): NADPH-dependent FMN reductase AtnL